Type: protein
Organism: Homo sapiens

Curated causal relations that act on it:
FBN1 (Fibrillin-1) increases the expression of [this protein] by transcriptional regulation (indirect).
  Evidence (PMID 16442122; Homo sapiens; Regulation of expression): In this study we show that a fibrillin-1 fragment containing a EGFEPG sequence that conforms to a putative GxxPG elastin-binding protein (EBP) consensus sequence upregulates the expression and production of matrix metalloproteinase (MMP)-1 by up to ninefold in a cell culture system. Mutations in the gene for fibrillin-1 cause Marfan syndrome (MFS), a common hereditary disorder of connective tissue

WNT7A (Protein Wnt-7a) increases the expression of [this protein] by transcriptional regulation.
  Evidence (PMID 29549123; Homo sapiens, 5637 cell): Because [this protein] is also another direct target of the canonical Wnt pathway (22), Wnt7a overexpression upregulated [this protein]/10 to degrade the extracellular matrix and to facilitate UBC cell invasion.

ZNF384 (Zinc finger protein 384) increases the expression of [this protein] by transcriptional regulation.
  Evidence (PMID 10669742; Mus musculus, NIH-3T3 cell): Luciferase activity driven by the MMP-1 promoter also increased by 2.5- to 3-fold. In contrast, CIZ had no effect on the luciferase activity from the MMP-1 promoter that was mutated at the CIZ binding consensus sequence. These results show that the CIZ transactivates the MMP-1 promoter through this sequence.

CITED2 (Cbp/p300-interacting transactivator 2) represses the expression of [this protein] by transcriptional regulation (indirect).
  Evidence (PMID 12960175; Homo sapiens, C-28/I2 cell): CITED2 plays a major role in shear-induced down-regulation of MMP-1 and MMP-13 via a transforming growth factor-beta-dependent pathway.

ZMYND8 (MYND-type zinc finger-containing chromatin reader ZMYND8) represses the expression of [this protein] by transcriptional regulation.
  Evidence (PMID 27477906; Homo sapiens, prostate cancer cell line): Our quantitative ChIP experiments confirmed that ZMYND8 and JARID1D were co-localized at Slug, CD44, VEGFA, and EGFR genes (Figures 4F–4I). Our ChIP results also showed that ZMYND8 repressed and occupied other JARID1D target genes, such as the matrix metalloproteinase 1 ([this protein]) and MMP3, that we previously reported

Regulated entity: MMP1
Identifier: P03956
Protein name: Interstitial collagenase